cinchona alkaloids biosynthesis

Source: MetaCyc pathway diagram

Identifier: PWY-5848

Processes:
1. 2 cinchoninone + 2 NADPH + 4 H+ <=> cinchonine + cinchonidine + 2 NADP+
   catalysed by: cinchoninone:NADPH oxidoreductase I; cinchoninone:NADPH oxidoreductase II
2. 4 H+ + 2 NADPH + 2 quinidinone <=> quinidine + quinine + 2 NADP+
   catalysed by: cinchoninone:NADPH oxidoreductase II
3. corynantheal + A => A(H2) + cinchoninone
4. corynantheal => quinidinone
